# 2-Methylbutanenitrile + [Reduced NADPH---hemoprotein reductase] + Oxygen <=> (2R)-2-Hydroxy-2-methylbutanenitrile + [Oxidized NADPH---hemoprotein reductase] + H2O
KEGG reaction R11640

## Equation
2-Methylbutanenitrile + [Reduced NADPH---hemoprotein reductase] + Oxygen <=> (2R)-2-Hydroxy-2-methylbutanenitrile + [Oxidized NADPH---hemoprotein reductase] + H2O

## Compounds
* H2O (C00001, H2O)
* Oxygen (C00007, O2)
* [Reduced NADPH---hemoprotein reductase] (C03024)
* [Oxidized NADPH---hemoprotein reductase] (C03161)
* (2R)-2-Hydroxy-2-methylbutanenitrile (C18796, C5H9NO)
* 2-Methylbutanenitrile (C21525, C5H9N)

## Substrate-product pairs
* (2R)-2-Hydroxy-2-methylbutanenitrile / 2-Methylbutanenitrile (RC03481)

## Pathways
* Cyanoamino acid metabolism (map00460)

## Enzymes
* (E)-2-methylbutanal oxime monooxygenase (EC 1.14.14.41)

## Orthologs
* (E)-2-methylbutanal oxime monooxygenase (CYP71E7, K16265)

## Comment
* the last step of three-step reaction (see R11597, R10030+R11639+R11640)

## Cross-references
* RHEA: 51951
